Acrolein (part 15 of 29)
Homo sapiens, Comparative Toxicogenomics Database, MeSH D000171

- [Air Pollutants results in increased abundance of [Acrolein co-treated with methacrylaldehyde co-treated with alpha-pinene co-treated with Ozone]] which results in increased expression of MIF4GD mRNA (PMID 32699268)
- [Acrolein co-treated with methacrylaldehyde co-treated with alpha-pinene co-treated with Ozone] results in decreased expression of MIGA1 mRNA (PMID 32699268)
- [Air Pollutants results in increased abundance of [Acrolein co-treated with methacrylaldehyde co-treated with alpha-pinene co-treated with Ozone]] which results in decreased expression of MIGA1 mRNA (PMID 32699268)
- [Acrolein co-treated with methacrylaldehyde co-treated with alpha-pinene co-treated with Ozone] results in increased oxidation of MIIP mRNA (PMID 32699268)
- [Air Pollutants results in increased abundance of [Acrolein co-treated with methacrylaldehyde co-treated with alpha-pinene co-treated with Ozone]] which results in increased oxidation of MIIP mRNA (PMID 32699268)
- [Acrolein co-treated with methacrylaldehyde co-treated with alpha-pinene co-treated with Ozone] results in decreased expression of MIR100HG mRNA (PMID 32699268)
- [Air Pollutants results in increased abundance of [Acrolein co-treated with methacrylaldehyde co-treated with alpha-pinene co-treated with Ozone]] which results in decreased expression of MIR100HG mRNA (PMID 32699268)
- [Acrolein co-treated with methacrylaldehyde co-treated with alpha-pinene co-treated with Ozone] results in decreased expression of MIR17HG mRNA (PMID 32699268)
- [Air Pollutants results in increased abundance of [Acrolein co-treated with methacrylaldehyde co-treated with alpha-pinene co-treated with Ozone]] which results in decreased expression of MIR17HG mRNA (PMID 32699268)
- [Acrolein co-treated with methacrylaldehyde co-treated with alpha-pinene co-treated with Ozone] results in increased expression of MIR205HG mRNA (PMID 32699268)
- [Air Pollutants results in increased abundance of [Acrolein co-treated with methacrylaldehyde co-treated with alpha-pinene co-treated with Ozone]] which results in increased expression of MIR205HG mRNA (PMID 32699268)
- [Acrolein co-treated with methacrylaldehyde co-treated with alpha-pinene co-treated with Ozone] results in decreased expression of MIR22HG mRNA (PMID 32699268)
- [Air Pollutants results in increased abundance of [Acrolein co-treated with methacrylaldehyde co-treated with alpha-pinene co-treated with Ozone]] which results in decreased expression of MIR22HG mRNA (PMID 32699268)
- [Acrolein co-treated with methacrylaldehyde co-treated with alpha-pinene co-treated with Ozone] results in increased expression of MIRLET7A1HG mRNA (PMID 32699268)
- [Air Pollutants results in increased abundance of [Acrolein co-treated with methacrylaldehyde co-treated with alpha-pinene co-treated with Ozone]] which results in increased expression of MIRLET7A1HG mRNA (PMID 32699268)
- [Acrolein co-treated with methacrylaldehyde co-treated with alpha-pinene co-treated with Ozone] affects the expression of MITF mRNA (PMID 32699268)
- [Air Pollutants results in increased abundance of [Acrolein co-treated with methacrylaldehyde co-treated with alpha-pinene co-treated with Ozone]] which affects the expression of MITF mRNA (PMID 32699268)
- [Acrolein co-treated with methacrylaldehyde co-treated with alpha-pinene co-treated with Ozone] results in increased oxidation of MKI67 mRNA (PMID 32699268)
- [Air Pollutants results in increased abundance of [Acrolein co-treated with methacrylaldehyde co-treated with alpha-pinene co-treated with Ozone]] which results in increased oxidation of MKI67 mRNA (PMID 32699268)
- [Acrolein co-treated with methacrylaldehyde co-treated with alpha-pinene co-treated with Ozone] results in decreased expression of MKLN1 mRNA (PMID 32699268)
- [Acrolein co-treated with methacrylaldehyde co-treated with Ozone] results in decreased expression of MKLN1 mRNA (PMID 32845096)
- [Air Pollutants results in increased abundance of [Acrolein co-treated with methacrylaldehyde co-treated with alpha-pinene co-treated with Ozone]] which results in decreased expression of MKLN1 mRNA (PMID 32699268)
- [Acrolein co-treated with methacrylaldehyde co-treated with alpha-pinene co-treated with Ozone] results in increased oxidation of MKS1 mRNA (PMID 32699268)
- [Air Pollutants results in increased abundance of [Acrolein co-treated with methacrylaldehyde co-treated with alpha-pinene co-treated with Ozone]] which results in increased oxidation of MKS1 mRNA (PMID 32699268)
- [Acrolein co-treated with methacrylaldehyde co-treated with alpha-pinene co-treated with Ozone] affects the expression of and affects the oxidation of MLH1 mRNA (PMID 32699268)
- [Acrolein co-treated with methacrylaldehyde co-treated with Ozone] results in decreased expression of MLH1 mRNA (PMID 32845096)
- [Air Pollutants results in increased abundance of [Acrolein co-treated with methacrylaldehyde co-treated with alpha-pinene co-treated with Ozone]] which affects the expression of and affects the oxidation of MLH1 mRNA (PMID 32699268)
- [Acrolein co-treated with methacrylaldehyde co-treated with alpha-pinene co-treated with Ozone] results in increased expression of and results in increased oxidation of MME mRNA (PMID 32699268)
- [Acrolein co-treated with methacrylaldehyde co-treated with Ozone] results in increased oxidation of MME mRNA (PMID 32845096)
- [Air Pollutants results in increased abundance of [Acrolein co-treated with methacrylaldehyde co-treated with alpha-pinene co-treated with Ozone]] which results in increased expression of and results in increased oxidation of MME mRNA (PMID 32699268)
- 2-(2-amino-3-methoxyphenyl)-4H-1-benzopyran-4-one inhibits the reaction [Acrolein results in increased expression of MMP14 mRNA] (PMID 19661247)
- hexaarginine amide inhibits the reaction [Acrolein results in increased activity of MMP14 protein] (PMID 19661247)
- MMP14 protein affects the reaction [Acrolein results in increased expression of MUC5AC mRNA] (PMID 19661247)
- N-(2(R)-2-(hydroxamidocarbonylmethyl)-4-methylpentanoyl)-L-tryptophan methylamide inhibits the reaction [Acrolein results in increased expression of MMP14 mRNA] (PMID 19661247)
- pyrazolanthrone inhibits the reaction [Acrolein results in increased expression of MMP14 mRNA] (PMID 19661247)
- RTKI cpd inhibits the reaction [Acrolein results in increased expression of MMP14 mRNA] (PMID 19661247)
- 1,2-bis(2-aminophenoxy)ethane-N,N,N',N'-tetraacetic acid inhibits the reaction [Acrolein results in increased expression of MMP9 protein] (PMID 19371603)
- 1,2-Dihydroxybenzene-3,5-Disulfonic Acid Disodium Salt inhibits the reaction [Acrolein results in increased expression of MMP9 protein] (PMID 19371603)
- 2-(2-amino-3-methoxyphenyl)-4H-1-benzopyran-4-one inhibits the reaction [Acrolein results in increased expression of MMP9 mRNA] (PMID 18006877)
- Acetylcysteine inhibits the reaction [Acrolein results in increased expression of MMP9 protein] (PMID 19371603)
- Acrolein results in increased expression of and results in increased secretion of MMP9 protein (PMID 19371603)
- Allopurinol inhibits the reaction [Acrolein results in increased expression of MMP9 protein] (PMID 19371603)
- MMP9 protein promotes the reaction [Acrolein results in increased expression of MUC5AC mRNA] (PMID 15531749)
- N-(2(R)-2-(hydroxamidocarbonylmethyl)-4-methylpentanoyl)-L-tryptophan methylamide inhibits the reaction [Acrolein results in increased expression of MMP9 mRNA] (PMID 18006877)
- Oxypurinol inhibits the reaction [Acrolein results in increased expression of MMP9 protein] (PMID 19371603)
- RTKI cpd inhibits the reaction [Acrolein results in increased expression of MMP9 mRNA] (PMID 18006877)
- [Acrolein co-treated with methacrylaldehyde co-treated with alpha-pinene co-treated with Ozone] results in increased oxidation of MOB1A mRNA (PMID 32699268)
- [Air Pollutants results in increased abundance of [Acrolein co-treated with methacrylaldehyde co-treated with alpha-pinene co-treated with Ozone]] which results in increased oxidation of MOB1A mRNA (PMID 32699268)
- [Acrolein co-treated with methacrylaldehyde co-treated with alpha-pinene co-treated with Ozone] results in decreased expression of and results in increased oxidation of MOB3C mRNA (PMID 32699268)
- [Air Pollutants results in increased abundance of [Acrolein co-treated with methacrylaldehyde co-treated with alpha-pinene co-treated with Ozone]] which results in decreased expression of and results in increased oxidation of MOB3C mRNA (PMID 32699268)
- [Acrolein co-treated with methacrylaldehyde co-treated with alpha-pinene co-treated with Ozone] results in increased expression of MOCS1 mRNA (PMID 32699268)
- [Air Pollutants results in increased abundance of [Acrolein co-treated with methacrylaldehyde co-treated with alpha-pinene co-treated with Ozone]] which results in increased expression of MOCS1 mRNA (PMID 32699268)
- [Acrolein co-treated with methacrylaldehyde co-treated with alpha-pinene co-treated with Ozone] results in increased expression of and results in increased oxidation of MOGS mRNA (PMID 32699268)
- [Air Pollutants results in increased abundance of [Acrolein co-treated with methacrylaldehyde co-treated with alpha-pinene co-treated with Ozone]] which results in increased expression of and results in increased oxidation of MOGS mRNA (PMID 32699268)
- [Acrolein co-treated with methacrylaldehyde co-treated with alpha-pinene co-treated with Ozone] results in decreased expression of and results in increased oxidation of MON2 mRNA (PMID 32699268)
- [Air Pollutants results in increased abundance of [Acrolein co-treated with methacrylaldehyde co-treated with alpha-pinene co-treated with Ozone]] which results in decreased expression of and results in increased oxidation of MON2 mRNA (PMID 32699268)
- [Acrolein co-treated with methacrylaldehyde co-treated with alpha-pinene co-treated with Ozone] results in increased oxidation of MORC3 mRNA (PMID 32699268)
- [Air Pollutants results in increased abundance of [Acrolein co-treated with methacrylaldehyde co-treated with alpha-pinene co-treated with Ozone]] which results in increased oxidation of MORC3 mRNA (PMID 32699268)
- [Acrolein co-treated with methacrylaldehyde co-treated with alpha-pinene co-treated with Ozone] results in increased expression of MORN2 mRNA (PMID 32699268)
- [Air Pollutants results in increased abundance of [Acrolein co-treated with methacrylaldehyde co-treated with alpha-pinene co-treated with Ozone]] which results in increased expression of MORN2 mRNA (PMID 32699268)
- [Acrolein co-treated with methacrylaldehyde co-treated with alpha-pinene co-treated with Ozone] results in increased expression of MOV10 mRNA (PMID 32699268)
- [Acrolein co-treated with methacrylaldehyde co-treated with Ozone] results in increased expression of MOV10 mRNA (PMID 32845096)
- [Air Pollutants results in increased abundance of [Acrolein co-treated with methacrylaldehyde co-treated with alpha-pinene co-treated with Ozone]] which results in increased expression of MOV10 mRNA (PMID 32699268)
- [Acrolein co-treated with methacrylaldehyde co-treated with alpha-pinene co-treated with Ozone] results in increased expression of MPDZ mRNA (PMID 32699268)
- [Acrolein co-treated with methacrylaldehyde co-treated with Ozone] results in increased expression of MPDZ mRNA (PMID 32845096)
- [Air Pollutants results in increased abundance of [Acrolein co-treated with methacrylaldehyde co-treated with alpha-pinene co-treated with Ozone]] which results in increased expression of MPDZ mRNA (PMID 32699268)
- [MPO protein co-treated with Chlorides co-treated with Threonine co-treated with Hydrogen Peroxide] results in increased chemical synthesis of Acrolein (PMID 26262998)
- [Acrolein co-treated with methacrylaldehyde co-treated with alpha-pinene co-treated with Ozone] results in increased oxidation of MPP1 mRNA (PMID 32699268)
- [Air Pollutants results in increased abundance of [Acrolein co-treated with methacrylaldehyde co-treated with alpha-pinene co-treated with Ozone]] which results in increased oxidation of MPP1 mRNA (PMID 32699268)
- [Acrolein co-treated with methacrylaldehyde co-treated with alpha-pinene co-treated with Ozone] results in increased expression of MPP2 mRNA (PMID 32699268)
- [Air Pollutants results in increased abundance of [Acrolein co-treated with methacrylaldehyde co-treated with alpha-pinene co-treated with Ozone]] which results in increased expression of MPP2 mRNA (PMID 32699268)
- [Acrolein co-treated with methacrylaldehyde co-treated with alpha-pinene co-treated with Ozone] results in increased oxidation of MPRIP mRNA (PMID 32699268)
- [Air Pollutants results in increased abundance of [Acrolein co-treated with methacrylaldehyde co-treated with alpha-pinene co-treated with Ozone]] which results in increased oxidation of MPRIP mRNA (PMID 32699268)
- [Acrolein co-treated with methacrylaldehyde co-treated with alpha-pinene co-treated with Ozone] results in decreased expression of MPST mRNA (PMID 32699268)
- [Acrolein co-treated with methacrylaldehyde co-treated with Ozone] results in decreased expression of MPST mRNA (PMID 32845096)
- [Air Pollutants results in increased abundance of [Acrolein co-treated with methacrylaldehyde co-treated with alpha-pinene co-treated with Ozone]] which results in decreased expression of MPST mRNA (PMID 32699268)
- [Acrolein co-treated with methacrylaldehyde co-treated with alpha-pinene co-treated with Ozone] results in increased expression of and results in increased oxidation of MRC2 mRNA (PMID 32699268)
- [Acrolein co-treated with methacrylaldehyde co-treated with Ozone] results in increased expression of MRC2 mRNA (PMID 32845096)
- [Air Pollutants results in increased abundance of [Acrolein co-treated with methacrylaldehyde co-treated with alpha-pinene co-treated with Ozone]] which results in increased expression of and results in increased oxidation of MRC2 mRNA (PMID 32699268)
- [Acrolein co-treated with methacrylaldehyde co-treated with alpha-pinene co-treated with Ozone] results in increased oxidation of MRFAP1 mRNA (PMID 32699268)
- [Air Pollutants results in increased abundance of [Acrolein co-treated with methacrylaldehyde co-treated with alpha-pinene co-treated with Ozone]] which results in increased oxidation of MRFAP1 mRNA (PMID 32699268)
- [Acrolein co-treated with methacrylaldehyde co-treated with alpha-pinene co-treated with Ozone] results in increased expression of MROH1 mRNA (PMID 32699268)
- [Acrolein co-treated with methacrylaldehyde co-treated with Ozone] results in increased expression of MROH1 mRNA (PMID 32845096)
- [Air Pollutants results in increased abundance of [Acrolein co-treated with methacrylaldehyde co-treated with alpha-pinene co-treated with Ozone]] which results in increased expression of MROH1 mRNA (PMID 32699268)
- [Acrolein co-treated with methacrylaldehyde co-treated with Ozone] results in increased oxidation of MRPL23 mRNA (PMID 32845096)
- [Acrolein co-treated with methacrylaldehyde co-treated with alpha-pinene co-treated with Ozone] results in increased oxidation of MRPL3 mRNA (PMID 32699268)
- [Air Pollutants results in increased abundance of [Acrolein co-treated with methacrylaldehyde co-treated with alpha-pinene co-treated with Ozone]] which results in increased oxidation of MRPL3 mRNA (PMID 32699268)
- [Acrolein co-treated with methacrylaldehyde co-treated with alpha-pinene co-treated with Ozone] results in increased oxidation of MRPL38 mRNA (PMID 32699268)
- [Air Pollutants results in increased abundance of [Acrolein co-treated with methacrylaldehyde co-treated with alpha-pinene co-treated with Ozone]] which results in increased oxidation of MRPL38 mRNA (PMID 32699268)
- [Acrolein co-treated with methacrylaldehyde co-treated with alpha-pinene co-treated with Ozone] results in increased oxidation of MRPL4 mRNA (PMID 32699268)
- [Air Pollutants results in increased abundance of [Acrolein co-treated with methacrylaldehyde co-treated with alpha-pinene co-treated with Ozone]] which results in increased oxidation of MRPL4 mRNA (PMID 32699268)
- [Acrolein co-treated with methacrylaldehyde co-treated with alpha-pinene co-treated with Ozone] results in decreased expression of MRPL42 mRNA (PMID 32699268)
- [Air Pollutants results in increased abundance of [Acrolein co-treated with methacrylaldehyde co-treated with alpha-pinene co-treated with Ozone]] which results in decreased expression of MRPL42 mRNA (PMID 32699268)
- [Acrolein co-treated with methacrylaldehyde co-treated with alpha-pinene co-treated with Ozone] results in increased oxidation of MRPL58 mRNA (PMID 32699268)
- [Air Pollutants results in increased abundance of [Acrolein co-treated with methacrylaldehyde co-treated with alpha-pinene co-treated with Ozone]] which results in increased oxidation of MRPL58 mRNA (PMID 32699268)
- [Acrolein co-treated with methacrylaldehyde co-treated with alpha-pinene co-treated with Ozone] results in increased expression of MRPS16 mRNA (PMID 32699268)
- [Air Pollutants results in increased abundance of [Acrolein co-treated with methacrylaldehyde co-treated with alpha-pinene co-treated with Ozone]] which results in increased expression of MRPS16 mRNA (PMID 32699268)
- [Acrolein co-treated with methacrylaldehyde co-treated with alpha-pinene co-treated with Ozone] results in increased oxidation of MRPS27 mRNA (PMID 32699268)
- [Acrolein co-treated with methacrylaldehyde co-treated with Ozone] results in increased oxidation of MRPS27 mRNA (PMID 32845096)
- [Air Pollutants results in increased abundance of [Acrolein co-treated with methacrylaldehyde co-treated with alpha-pinene co-treated with Ozone]] which results in increased oxidation of MRPS27 mRNA (PMID 32699268)
- [Acrolein co-treated with methacrylaldehyde co-treated with alpha-pinene co-treated with Ozone] results in increased oxidation of MRPS6 mRNA (PMID 32699268)
- [Air Pollutants results in increased abundance of [Acrolein co-treated with methacrylaldehyde co-treated with alpha-pinene co-treated with Ozone]] which results in increased oxidation of MRPS6 mRNA (PMID 32699268)
- [Acrolein co-treated with methacrylaldehyde co-treated with alpha-pinene co-treated with Ozone] results in increased oxidation of MRPS7 mRNA (PMID 32699268)
- [Air Pollutants results in increased abundance of [Acrolein co-treated with methacrylaldehyde co-treated with alpha-pinene co-treated with Ozone]] which results in increased oxidation of MRPS7 mRNA (PMID 32699268)
- [Acrolein co-treated with methacrylaldehyde co-treated with alpha-pinene co-treated with Ozone] results in increased expression of MRRF mRNA (PMID 32699268)
- [Air Pollutants results in increased abundance of [Acrolein co-treated with methacrylaldehyde co-treated with alpha-pinene co-treated with Ozone]] which results in increased expression of MRRF mRNA (PMID 32699268)
- [Acrolein co-treated with methacrylaldehyde co-treated with alpha-pinene co-treated with Ozone] results in increased oxidation of MSI2 mRNA (PMID 32699268)
- [Air Pollutants results in increased abundance of [Acrolein co-treated with methacrylaldehyde co-treated with alpha-pinene co-treated with Ozone]] which results in increased oxidation of MSI2 mRNA (PMID 32699268)
- [Acrolein co-treated with methacrylaldehyde co-treated with alpha-pinene co-treated with Ozone] results in decreased expression of MSL3 mRNA (PMID 32699268)
- [Air Pollutants results in increased abundance of [Acrolein co-treated with methacrylaldehyde co-treated with alpha-pinene co-treated with Ozone]] which results in decreased expression of MSL3 mRNA (PMID 32699268)
- [Acrolein co-treated with methacrylaldehyde co-treated with alpha-pinene co-treated with Ozone] results in increased expression of MTA1 mRNA (PMID 32699268)
- [Air Pollutants results in increased abundance of [Acrolein co-treated with methacrylaldehyde co-treated with alpha-pinene co-treated with Ozone]] which results in increased expression of MTA1 mRNA (PMID 32699268)
- [Acrolein co-treated with methacrylaldehyde co-treated with alpha-pinene co-treated with Ozone] results in decreased expression of MTAP mRNA (PMID 32699268)
- [Air Pollutants results in increased abundance of [Acrolein co-treated with methacrylaldehyde co-treated with alpha-pinene co-treated with Ozone]] which results in decreased expression of MTAP mRNA (PMID 32699268)
- [Acrolein co-treated with methacrylaldehyde co-treated with alpha-pinene co-treated with Ozone] results in increased oxidation of MTCH2 mRNA (PMID 32699268)
- [Air Pollutants results in increased abundance of [Acrolein co-treated with methacrylaldehyde co-treated with alpha-pinene co-treated with Ozone]] which results in increased oxidation of MTCH2 mRNA (PMID 32699268)
- [Acrolein co-treated with methacrylaldehyde co-treated with alpha-pinene co-treated with Ozone] results in increased oxidation of MTERF4 mRNA (PMID 32699268)
- [Air Pollutants results in increased abundance of [Acrolein co-treated with methacrylaldehyde co-treated with alpha-pinene co-treated with Ozone]] which results in increased oxidation of MTERF4 mRNA (PMID 32699268)
- [Acrolein co-treated with methacrylaldehyde co-treated with alpha-pinene co-treated with Ozone] results in increased oxidation of MTFR1 mRNA (PMID 32699268)
- [Air Pollutants results in increased abundance of [Acrolein co-treated with methacrylaldehyde co-treated with alpha-pinene co-treated with Ozone]] which results in increased oxidation of MTFR1 mRNA (PMID 32699268)
- [Acrolein co-treated with methacrylaldehyde co-treated with alpha-pinene co-treated with Ozone] results in increased oxidation of MTIF2 mRNA (PMID 32699268)
- [Acrolein co-treated with methacrylaldehyde co-treated with Ozone] results in increased oxidation of MTIF2 mRNA (PMID 32845096)
- [Air Pollutants results in increased abundance of [Acrolein co-treated with methacrylaldehyde co-treated with alpha-pinene co-treated with Ozone]] which results in increased oxidation of MTIF2 mRNA (PMID 32699268)
- [Acrolein co-treated with methacrylaldehyde co-treated with alpha-pinene co-treated with Ozone] results in increased oxidation of MTMR14 mRNA (PMID 32699268)
- [Air Pollutants results in increased abundance of [Acrolein co-treated with methacrylaldehyde co-treated with alpha-pinene co-treated with Ozone]] which results in increased oxidation of MTMR14 mRNA (PMID 32699268)
- [Acrolein co-treated with methacrylaldehyde co-treated with alpha-pinene co-treated with Ozone] results in increased oxidation of MTMR4 mRNA (PMID 32699268)
- [Air Pollutants results in increased abundance of [Acrolein co-treated with methacrylaldehyde co-treated with alpha-pinene co-treated with Ozone]] which results in increased oxidation of MTMR4 mRNA (PMID 32699268)
- [Acrolein co-treated with methacrylaldehyde co-treated with alpha-pinene co-treated with Ozone] results in decreased expression of MTSS1 mRNA (PMID 32699268)
- [Air Pollutants results in increased abundance of [Acrolein co-treated with methacrylaldehyde co-treated with alpha-pinene co-treated with Ozone]] which results in decreased expression of MTSS1 mRNA (PMID 32699268)
- [Acrolein co-treated with methacrylaldehyde co-treated with Ozone] results in increased oxidation of MTSS1L mRNA (PMID 32845096)
- [Acrolein co-treated with methacrylaldehyde co-treated with alpha-pinene co-treated with Ozone] results in increased oxidation of MTSS2 mRNA (PMID 32699268)
- [Air Pollutants results in increased abundance of [Acrolein co-treated with methacrylaldehyde co-treated with alpha-pinene co-treated with Ozone]] which results in increased oxidation of MTSS2 mRNA (PMID 32699268)
- [Acrolein co-treated with methacrylaldehyde co-treated with alpha-pinene co-treated with Ozone] results in increased expression of MTUS1 mRNA (PMID 32699268)
- [Air Pollutants results in increased abundance of [Acrolein co-treated with methacrylaldehyde co-treated with alpha-pinene co-treated with Ozone]] which results in increased expression of MTUS1 mRNA (PMID 32699268)
- 2-(2-amino-3-methoxyphenyl)-4H-1-benzopyran-4-one inhibits the reaction [Acrolein results in increased expression of MUC5AC mRNA] (PMID 15531749)
- Mevalonic Acid inhibits the reaction [Simvastatin inhibits the reaction [Acrolein results in increased expression of MUC5AC protein]] (PMID 20359552)
- N-(2(R)-2-(hydroxamidocarbonylmethyl)-4-methylpentanoyl)-L-tryptophan methylamide inhibits the reaction [Acrolein results in increased expression of MUC5AC mRNA] (PMID 15531749)
- Simvastatin inhibits the reaction [Acrolein results in increased expression of MUC5AC protein] (PMID 20359552)
- TIMP3 protein inhibits the reaction [Acrolein results in increased expression of MUC5AC mRNA] (PMID 15531749)
- [Acrolein co-treated with methacrylaldehyde co-treated with alpha-pinene co-treated with Ozone] results in increased oxidation of MUS81 mRNA (PMID 32699268)
- [Air Pollutants results in increased abundance of [Acrolein co-treated with methacrylaldehyde co-treated with alpha-pinene co-treated with Ozone]] which results in increased oxidation of MUS81 mRNA (PMID 32699268)
- [Acrolein co-treated with methacrylaldehyde co-treated with alpha-pinene co-treated with Ozone] results in increased oxidation of MUTYH mRNA (PMID 32699268)
- [Air Pollutants results in increased abundance of [Acrolein co-treated with methacrylaldehyde co-treated with alpha-pinene co-treated with Ozone]] which results in increased oxidation of MUTYH mRNA (PMID 32699268)
- [Acrolein co-treated with methacrylaldehyde co-treated with alpha-pinene co-treated with Ozone] results in increased oxidation of MX1 mRNA (PMID 32699268)
- [Air Pollutants results in increased abundance of [Acrolein co-treated with methacrylaldehyde co-treated with alpha-pinene co-treated with Ozone]] which results in increased oxidation of MX1 mRNA (PMID 32699268)
- [Acrolein co-treated with methacrylaldehyde co-treated with alpha-pinene co-treated with Ozone] results in decreased expression of MXD1 mRNA (PMID 32699268)
- [Air Pollutants results in increased abundance of [Acrolein co-treated with methacrylaldehyde co-treated with alpha-pinene co-treated with Ozone]] which results in decreased expression of MXD1 mRNA (PMID 32699268)
- [Acrolein co-treated with methacrylaldehyde co-treated with alpha-pinene co-treated with Ozone] results in increased expression of MXD3 mRNA (PMID 32699268)
- [Air Pollutants results in increased abundance of [Acrolein co-treated with methacrylaldehyde co-treated with alpha-pinene co-treated with Ozone]] which results in increased expression of MXD3 mRNA (PMID 32699268)
- [Acrolein co-treated with methacrylaldehyde co-treated with alpha-pinene co-treated with Ozone] results in decreased expression of MXI1 mRNA (PMID 32699268)
- [Air Pollutants results in increased abundance of [Acrolein co-treated with methacrylaldehyde co-treated with alpha-pinene co-treated with Ozone]] which results in decreased expression of MXI1 mRNA (PMID 32699268)
- [Acrolein co-treated with methacrylaldehyde co-treated with alpha-pinene co-treated with Ozone] results in increased oxidation of MYBBP1A mRNA (PMID 32699268)
- [Acrolein co-treated with methacrylaldehyde co-treated with Ozone] results in increased oxidation of MYBBP1A mRNA (PMID 32845096)
- [Air Pollutants results in increased abundance of [Acrolein co-treated with methacrylaldehyde co-treated with alpha-pinene co-treated with Ozone]] which results in increased oxidation of MYBBP1A mRNA (PMID 32699268)
- [Acrolein co-treated with methacrylaldehyde co-treated with alpha-pinene co-treated with Ozone] results in decreased expression of and results in increased oxidation of MYC mRNA (PMID 32699268)
- [Air Pollutants results in increased abundance of [Acrolein co-treated with methacrylaldehyde co-treated with alpha-pinene co-treated with Ozone]] which results in decreased expression of and results in increased oxidation of MYC mRNA (PMID 32699268)
- [Acrolein co-treated with methacrylaldehyde co-treated with alpha-pinene co-treated with Ozone] results in increased expression of MYCBP mRNA (PMID 32699268)
- [Air Pollutants results in increased abundance of [Acrolein co-treated with methacrylaldehyde co-treated with alpha-pinene co-treated with Ozone]] which results in increased expression of MYCBP mRNA (PMID 32699268)
- Acetylcysteine inhibits the reaction [Acrolein promotes the reaction [Lipopolysaccharides results in increased expression of MYD88 protein]] (PMID 36055550)
- Acetylcysteine inhibits the reaction [Acrolein results in increased expression of MYD88 protein] (PMID 36055550)
- Acetylcysteine inhibits the reaction [Lipopolysaccharides promotes the reaction [Acrolein results in increased expression of MYD88 protein]] (PMID 36055550)
- Acrolein promotes the reaction [Lipopolysaccharides results in increased expression of MYD88 protein] (PMID 36055550)
- Apigenin analog inhibits the reaction [Acrolein promotes the reaction [Lipopolysaccharides results in increased expression of MYD88 protein]] (PMID 36055550)
- Apigenin analog inhibits the reaction [Lipopolysaccharides promotes the reaction [Acrolein results in increased expression of MYD88 protein]] (PMID 36055550)
- Apigenin inhibits the reaction [Acrolein promotes the reaction [Lipopolysaccharides results in increased expression of MYD88 protein]] (PMID 36055550)
- Apigenin inhibits the reaction [Lipopolysaccharides promotes the reaction [Acrolein results in increased expression of MYD88 protein]] (PMID 36055550)
